Curated chemical-gene interactions, Comparative Toxicogenomics Database
Organism: Sus scrofa

Effects on cell and tissue processes:
- [deoxynivalenol affects regulation of cellular metabolic process] which results in decreased abundance of the compound, in Intestinal Mucosa, Cell Line (PMID 35307453)

Compound: ternatin (flavonoid) (MeSH C051080)
